Relations of Homo sapiens LRRFIP2 in Comparative Toxicogenomics Database, through Pathway Commons
Gene-to-gene relations here were derived automatically, often by joining two papers through a shared chemical. They need not mean that one gene acts on the other.

LRRFIP2 has its state changed by ABCB1 [PMID 25728017, 28903495]; ALAD [PMID 16341691, 19515364, 20510440, 28903495, 30025905, 30081045]; ALDH2 [PMID 28212632, 28903495]; BACH1 [PMID 28903495, 36096218]; GCLM [PMID 25728017, 28903495]; GSTT1 [PMID 25728017, 28903495]; HECTD4 [PMID 28212632, 28903495]; MT2A [PMID 22005883, 28903495]; MYL2 [PMID 28212632, 28903495]; SLC11A2 [PMID 25483413, 28903495]; SLC4A7 [PMID 17687451, 28903495]; STIM1 [PMID 24953315, 28903495]; TRPC1 [PMID 24953315, 28903495]; VDR [PMID 19515364, 20692022, 23433214, 28903495].
LRRFIP2 is affected by 17beta-estradiol [PMID 22574217, 31614463]; 17beta-hydroxy-5alpha-androstan-3-one [PMID 29581250]; 2,3,7,8-tetrachlorodibenzodioxine [PMID 22903824]; FR900359 [PMID 37730182]; Resveratrol [PMID 23557933]; afimoxifene [PMID 21233418]; bisphenol A [PMID 31601247, 33376534]; bisphenol F [PMID 31601247]; caffeine [PMID 35688186]; cobalt dichloride [PMID 19376846, 24386269]; cyclosporin A [PMID 20106945, 25562108]; endosulfan [PMID 26615145]; estrogen [PMID 21233418]; fulvestrant [PMID 31601247]; ivermectin [PMID 32959892]; ketoconazole [PMID 36621641]; lead(0) [PMID 28903495]; paracetamol [PMID 21420995]; sunitinib [PMID 31533062]; valproic acid [PMID 23179753].